Pathway figure: Selective upregulation of Mcl-1 and HSP27 during HCMV infection of monocytes
Paper: Human Cytomegalovirus Stimulates the Synthesis of Select Akt-Dependent Antiapoptotic Proteins during Viral Entry To Promote Survival of Infected Monocytes. Megan A. Peppenelli, et al. J Virol. 2016 Mar 15;90(6):3138-3147. PMC4810618, F7
Automatic matches of the figure's words to Homo sapiens gene names (unchecked): EGFR, SRC, MTOR

Caption: A model for the selective upregulation of Mcl-1 and HSP27 during HCMV infection of monocytes. HCMV gB binding to EGFR and gH binding to αvβ3 trigger the PI3K/Akt pathway. In addition, cross talk from the gH/αVβ3/Src signaling cascade contributes to the activation of EGFR, leading to Akt activity exhibiting a virus-directed substrate specificity. The induction of unknown transcription factors stimulates the transcription of Mcl-1 and HSP27. Concomitantly, HCMV-activated Akt rapidly phosphorylates mTOR to drive the translation of Mcl-1 and HSP27. The rapid synthesis of Mcl-1 and HSP27 blocks the two proteolytic cleavages necessary for the formation of fully activated caspase 3 prior to the 48-h viability gate, thus allowing for the survival and differentiation of infected monocytes.
